MNXR120840: stearoyl-CoA:2-O-sulfo-alpha,alpha-trehalose 2'-stearoyltransferase

Reaction: octadecanoyl-CoA (MNXM1104352) + 2-O-sulfo-alpha,alpha-trehalose (MNXM40917) = 2-O-sulfo-2'-O-octadecanoyl-alpha,alpha-trehalose (MNXM165579) + CoA (MNXM727276)
Mass and charge balanced.
Compounds:
- octadecanoyl-CoA (MNXM1104352; chebi:57394), C39H66N7O17P3S, charge -4, SMILES CCCCCCCCCCCCCCCCCC(=O)SCCNC(=O)CCNC(=O)[C@H](O)C(C)(C)COP(=O)([O-])OP(=O)([O-])OC[C@H]1O[C@@H](N2C=NC3=C2N=CN=C3N)[C@H](O)[C@@H]1OP(=O)([O-])[O-]
- 2-O-sulfo-alpha,alpha-trehalose (MNXM40917; chebi:60091), C12H21O14S, charge -1, SMILES O=S(=O)([O-])O[C@H]1[C@@H](O[C@H]2O[C@H](CO)[C@@H](O)[C@H](O)[C@H]2O)O[C@H](CO)[C@@H](O)[C@@H]1O
- 2-O-sulfo-2'-O-octadecanoyl-alpha,alpha-trehalose (MNXM165579; chebi:142478), C30H55O15S, charge -1, SMILES CCCCCCCCCCCCCCCCCC(=O)O[C@H]1[C@@H](O[C@H]2O[C@H](CO)[C@@H](O)[C@H](O)[C@H]2OS(=O)(=O)[O-])O[C@H](CO)[C@@H](O)[C@@H]1O
- CoA (MNXM727276; chebi:57287), C21H32N7O16P3S, charge -4, SMILES CC(C)(COP(=O)([O-])OP(=O)([O-])OC[C@H]1O[C@@H](N2C=NC3=C2N=CN=C3N)[C@H](O)[C@@H]1OP(=O)([O-])[O-])[C@@H](O)C(=O)NCCC(=O)NCCS
EC numbers: 2.3.1.288 (2-O-sulfo trehalose long-chain-acyltransferase)

The same reaction in each source database:
- KEGG R12465 (stearoyl-CoA:2-O-sulfo-alpha,alpha-trehalose 2'-stearoyltransferase): Stearoyl-CoA + 2-Sulfotrehalose <=> 2-O-Sulfo-2'-stearoyl-alpha,alpha-trehalose + CoA
- MetaCyc RXN-17326: stearoyl-CoA + 2-O-sulfo-alpha,alpha-trehalose => 2-O-sulfo-2'-stearoyl-alpha,alpha-trehalose + coenzyme A
- Rhea 58048: 2-O-sulfo-alpha,alpha-trehalose + octadecanoyl-CoA = 2-O-sulfo-2'-O-octadecanoyl-alpha,alpha-trehalose + CoA
- ModelSEED rxn48293: strcoa + 2-O-sulfo-alpha,alpha-trehalose = CoA + 2'-stearoyl-trehalose-2 sulfate
